Text mining of the figure suggests these Homo sapiens genes: TP53, PRKAG2, PRKAA1, PRKAA2, PRKAB1, PRKAB2, PRKAG1, PRKAG3, LIPA

Caption: Nutrient starvation causes an AMPK-dependent p53 non-canonical pathway activation, which leads to the upregulation of LAL-mediated lysosome acid lipolysis. This pathway plays key role for adipocyte oscillating between glycolysis and lipolysis under feeding and fasting states. In insulin resistance, p53 is found to be upregulated, while p53 downregulation is associated with insulin sensitivity.
Paper: An AMPK-dependent, non-canonical p53 pathway plays a key role in adipocyte metabolic reprogramming. Hong Wang, et al. eLife. 2020;9:e63665. PMC7758072, Figure 8
Pathway figure: Working model for non-canonical p53 pathway-regulated adipocyte metabolic flexibility
